Text mining of the figure suggests these Homo sapiens genes: CD63, CD81, CD9

Caption: Typical structure and content of exosomes. Depending on their cellular origin, exosomes can contain a diverse cargo. Thus exosomes isolated from immune cells, enterocytes and even melanocytes have the antigen-presenting receptors MHC Class I/II and scaffolding proteins such as tetraspanins. Since exosomes are a part of vesicular trafficking, various proteins involved in this pathway, such as Rab proteins, Annexins, and cytoskeletal proteins, constitute the exosomal payload. In addition, the cargo can also contain metabolic components such as enzymes, lipids, small carbohydrates as well as small RNAs and miRNAs.
Paper: Exosomes in Toxicology: Relevance to Chemical Exposure and Pathogenesis of Environmentally Linked Diseases. Dilshan S. Harischandra, et al. Toxicol Sci. 2017 Jul;158(1):3-13. PMC5837599, F3
Pathway figure: Typical structure and content of exosomes
